The results of the present study indicating that Dex preconditioning elevates cardiomyocytes mitochondrial coupling efficiency and membrane potential, which induces the inactivation of AMPK via A2-adrenergic receptor
An α2-adrenoceptor agonist: Dexmedetomidine induces protective cardiomyocyte hypertrophy through mitochondrial-AMPK pathway. Xiaojian Weng, et al. Int J Med Sci. 2020;17(16):2454-2467. PMC7532472, Figure 7

Schematic illustration of the results of the present study indicating that Dex preconditioning elevates cardiomyocytes mitochondrial coupling efficiency and membrane potential, which induces the inactivation of AMPK via α2-adrenergic receptor. Down-regulated AMPK further facilitates activation of ERK, AKT, PKC signaling and lead to cardiac hypertrophy, which protects heart against heart failure.

Candidate Homo sapiens genes, from OCR of the figure and alias matching: PRKAG2, PRKAA1, PRKAA2, PRKAB1, PRKAB2, PRKAG1, PRKAG3, AKT2, AKT3, AKT1
